Relations of Homo sapiens SHOC2 in Comparative Toxicogenomics Database, through Pathway Commons
This database curates links between chemicals and genes. Its gene-to-gene pairs are inferred by rule, often only because both genes are linked to the same chemical, so the cited papers may not show a direct effect.

SHOC2 is affected by (-)-epigallocatechin 3-gallate [PMID 22079256]; 4,4'-sulfonyldiphenol [PMID 34186270]; 4-hydroxynon-2-enal [PMID 12419474]; CGP 52608 [PMID 28238834]; FR900359 [PMID 37730182]; aflatoxin B1 [PMID 27153756]; aristolochic acid A [PMID 33212167]; benzo[a]pyrene diol epoxide I [PMID 19150397]; cadmium dichloride [PMID 12160620]; clorgyline [PMID 19691856]; copper(II) sulfate [PMID 19549813]; crocidolite asbestos [PMID 17331233]; dicrotophos [PMID 28302478]; disodium selenite [PMID 18175754]; doxorubicin [PMID 29803840]; hydrogen peroxide [PMID 20044591]; ivermectin [PMID 32959892]; potassium chromate [PMID 22079256]; potassium dichromate [PMID 23718831]; sodium arsenite [PMID 30528433]; thimerosal [PMID 27188386]; valproic acid [PMID 29154799].
SHOC2 is in a complex with RORA.